Relations of Homo sapiens RPS2P35 in Comparative Toxicogenomics Database, through Pathway Commons

RPS2P35 is affected by Resveratrol [PMID 23557933]; chloropicrin [PMID 26352163].